TET1 (tet methylcytosine dioxygenase 1)
Homo sapiens, CollecTRI2

Regulator class: DNA-binding transcription factor
Content: signed links from curated resources and from text mining of abstracts (ExTRI2); counts in brackets are statements of an increase or a decrease

Activated targets (135):
- ACOX1 (acyl-CoA oxidase 1): ExTRI2; PMID 32577122
- ADCY6 (adenylate cyclase 6): ExTRI2 (2 up, 0 down); PMID 35978806
- AKR1C1 (aldo-keto reductase family 1 member C1): ExTRI2 (2 up, 0 down); PMID 36792294, 36038734
- ANGPTL4 (angiopoietin like 4): ExTRI2; PMID 34571076
- APC (APC regulator of Wnt signaling pathway): ExTRI2; PMID 31631067, 30551127
- APOE (apolipoprotein E): ExTRI2; PMID 33188856, 36328445
- AXIN2 (axin 2): ExTRI2; PMID 27856615
- BATF2 (basic leucine zipper ATF-like transcription factor 2): ExTRI2 (2 up, 0 down); PMID 30771439
- BCL2 (BCL2 apoptosis regulator): ExTRI2; PMID 30849555
- BDNF (brain derived neurotrophic factor): ExTRI2 (5 up, 2 down); PMID 35435568, 27857218, 27662091, 35705787, 30849555, 35304174, 28594324
- CACNA1H (calcium voltage-gated channel subunit alpha1 H): ExTRI2; PMID 36370755
- CACNA1I (calcium voltage-gated channel subunit alpha1 I): ExTRI2; PMID 36370755
- CCL2 (C-C motif chemokine ligand 2): ExTRI2; PMID 31022963
- CCNB1 (cyclin B1): ExTRI2; PMID 37995981, 29576538
- CD4 (CD4 molecule): ExTRI2; PMID 30185805
- CD40LG (CD40 ligand): ExTRI2; PMID 35183246
- CD70 (CD70 molecule): ExTRI2; PMID 35183246
- CD72 (CD72 molecule): ExTRI2; PMID 36989375
- CDH1 (cadherin 1): ExTRI2 (3 up, 3 down); PMID 28513825, 31196171, 31804468, 29576538, 37976469, 26931431
- CDKL5 (cyclin dependent kinase like 5): ExTRI2; PMID 31925439
- CEBPA (CCAAT enhancer binding protein alpha): ExTRI2; PMID 30324339
- CHL1 (cell adhesion molecule L1 like): ExTRI2; PMID 32753651
- CPT1A (carnitine palmitoyltransferase 1A): ExTRI2; PMID 32577122
- CRABP2 (cellular retinoic acid binding protein 2): ExTRI2; PMID 36195596
- CSF1 (colony stimulating factor 1): ExTRI2; PMID 36221069
- CSNK2A2 (casein kinase 2 alpha 2): ExTRI2; PMID 30883733
- CSNK2B (casein kinase 2 beta): ExTRI2; PMID 37020036
- DAPK1 (death associated protein kinase 1): ExTRI2; PMID 26353591
- DLG4 (discs large MAGUK scaffold protein 4): ExTRI2; PMID 38008374
- DLX5 (distal-less homeobox 5): ExTRI2; PMID 22507896
- DMP1 (dentin matrix acidic phosphoprotein 1): ExTRI2; PMID 27357322
- DNM1L (dynamin 1L): ExTRI2; PMID 28294974
- DPPA3 (developmental pluripotency associated 3): ExTRI2; PMID 21460836
- DSPP (dentin sialophosphoprotein): ExTRI2; PMID 27357322
- EDN1 (endothelin 1): ExTRI2 (2 up, 0 down); PMID 22096514, 22053184
- EGFR (epidermal growth factor receptor): ExTRI2; PMID 29891505
- ERBB4 (erb-b2 receptor tyrosine kinase 4): ExTRI2; PMID 34435526
- ESRRB (estrogen related receptor beta): ExTRI2 (2 up, 2 down); PMID 23395962, 32397801, 21460836
- FAM20C (FAM20C golgi associated secretory pathway kinase): ExTRI2 (3 up, 0 down); PMID 29277934
- FGF8 (fibroblast growth factor 8): ExTRI2; PMID 31361780
- FGFR1 (fibroblast growth factor receptor 1): ExTRI2; PMID 31361780
- FMR1 (fragile X messenger ribonucleoprotein 1): ExTRI2; PMID 29456084
- FOS (Fos proto-oncogene, AP-1 transcription factor subunit): ExTRI2; PMID 24050401
- FOXO4 (forkhead box O4): ExTRI2; PMID 35805009
- FOXP3 (forkhead box P3): ExTRI2, IntAct (3 up, 1 down); PMID 23979593, 28503202, 35130925, 34954490, 26275994
- G6PC1 (glucose-6-phosphatase catalytic subunit 1): ExTRI2; PMID 34738906
- GCLC (glutamate-cysteine ligase catalytic subunit): ExTRI2; PMID 23940045
- GLO1 (glyoxalase I): ExTRI2; PMID 30849641
- GNB4 (G protein subunit beta 4): ExTRI2; PMID 37016382
- GPER1 (G protein-coupled estrogen receptor 1): ExTRI2 (4 up, 0 down); PMID 28382153, 27889612
- GRM5 (glutamate metabotropic receptor 5): ExTRI2; PMID 28718992, 35304174
- GSK3B (glycogen synthase kinase 3 beta): ExTRI2; PMID 32472455
- GSTP1 (glutathione S-transferase pi 1): ExTRI2; PMID 27457352
- H19 (H19 imprinted maternally expressed transcript): ExTRI2; PMID 32374060
- HIF1A (hypoxia inducible factor 1 subunit alpha): ExTRI2 (3 up, 0 down); PMID 30367454, 28808304, 26861406, 37020036
- HOXA7 (homeobox A7): ExTRI2; PMID 23716660
- HOXA9 (homeobox A9): ExTRI2, SIGNOR (4 up, 0 down); PMID 27708339, 23716660, 27225590, 23818607
- HSPA1B (heat shock protein family A (Hsp70) member 1B): ExTRI2; PMID 30849555
- HSPB1 (heat shock protein family B (small) member 1): ExTRI2; PMID 30849555
- HYOU1 (hypoxia up-regulated 1): ExTRI2 (3 up, 0 down); PMID 34435328
- ICA1 (islet cell autoantigen 1): ExTRI2; PMID 12645954
- ID4 (inhibitor of DNA binding 4): ExTRI2; PMID 32574963
- IDH1 (isocitrate dehydrogenase (NADP(+)) 1): ExTRI2; PMID 29921847
- IL6 (interleukin 6): ExTRI2; PMID 31022963
- INSIG1 (insulin induced gene 1): ExTRI2 (2 up, 0 down); PMID 25517638, 26869355
- IRX1 (iroquois homeobox 1): ExTRI2; PMID 33667646
- JCHAIN (joining chain of multimeric IgA and IgM): ExTRI2; PMID 36989375
- KCNMB1 (potassium calcium-activated channel subfamily M regulatory beta subunit 1): ExTRI2; PMID 34447465
- KLF2 (KLF transcription factor 2): ExTRI2 (2 up, 0 down); PMID 24051058, 21460836
- LEFTY1 (left-right determination factor 1): ExTRI2 (2 up, 0 down); PMID 21295276, 29733394
- LEFTY2 (left-right determination factor 2): ExTRI2; PMID 24051058
- LGALS3 (galectin 3): ExTRI2 (2 up, 0 down); PMID 31850346
- LGR5 (leucine rich repeat containing G protein-coupled receptor 5): ExTRI2; PMID 27856615
- LINC00240 (long independently transcribed non-coding RNA 240): ExTRI2; PMID 36221069
- LRIG1 (leucine rich repeats and immunoglobulin like domains 1): ExTRI2; PMID 35440669
- MAOA (monoamine oxidase A): ExTRI2; PMID 27981510
- MECOM (MDS1 and EVI1 complex locus): ExTRI2; PMID 33705482
- MECP2 (methyl-CpG binding protein 2): ExTRI2; PMID 36652535
- MEG3 (maternally expressed 3): ExTRI2; PMID 31071531
- MIR200C (microRNA 200c): ExTRI2 (2 up, 0 down); PMID 37584255
- MIR29A (microRNA 29a): ExTRI2; PMID 27555295
- MIR34A (microRNA 34a): ExTRI2 (2 up, 0 down); PMID 28870206, 33878446
- MMP13 (matrix metallopeptidase 13): ExTRI2; PMID 32295898
- MMP3 (matrix metallopeptidase 3): ExTRI2 (2 up, 0 down); PMID 28220902, 32295898
- MTTP (microsomal triglyceride transfer protein): ExTRI2; PMID 36643045
- MUC4 (mucin 4, cell surface associated): ExTRI2; PMID 28680536
- MYOD1 (myogenic differentiation 1): ExTRI2 (2 up, 1 down); PMID 27349543, 27662091
- NANOG (Nanog homeobox): ExTRI2 (3 up, 2 down); PMID 20639862, 32397801, 22787153
- NFE2L2 (NFE2 like bZIP transcription factor 2): ExTRI2 (5 up, 0 down); PMID 33760331, 27259240, 30988303, 33894310, 29921847
- NOTCH1 (notch receptor 1): ExTRI2; PMID 34731622
- NPAS4 (neuronal PAS domain protein 4): ExTRI2; PMID 24050401
- NTF3 (neurotrophin 3): ExTRI2; PMID 30849555
- PARP1 (poly(ADP-ribose) polymerase 1): ExTRI2; PMID 26136340
- PAX6 (paired box 6): ExTRI2 (3 up, 0 down); PMID 32587369
- PGR (progesterone receptor): ExTRI2; PMID 35388173
- PPARA (peroxisome proliferator activated receptor alpha): ExTRI2 (2 up, 0 down); PMID 32577122
- PPARG (peroxisome proliferator activated receptor gamma): ExTRI2; PMID 28100914
- PPARGC1A (PPARG coactivator 1 alpha): ExTRI2 (2 up, 1 down); PMID 32855402, 34738906, 33688917
- PRDM14 (PR/SET domain 14): ExTRI2; PMID 21460836
- PRKDC (protein kinase, DNA-activated, catalytic subunit): ExTRI2; PMID 31278917
- PROX1 (prospero homeobox 1): ExTRI2; PMID 36648299
- PTEN (phosphatase and tensin homolog): ExTRI2, SIGNOR (5 up, 0 down); PMID 27121319, 30431097
- RASSF5 (Ras association domain family member 5): ExTRI2 (2 up, 0 down); PMID 29156803
- RHOXF2B (Rhox homeobox family member 2B): ExTRI2; PMID 37808741
- ROBO4 (roundabout guidance receptor 4): ExTRI2 (2 up, 0 down); PMID 29618782
- RXRA (retinoid X receptor alpha): ExTRI2; PMID 33684567
- SFN (stratifin): ExTRI2; PMID 23940045
- SIRT1 (sirtuin 1): ExTRI2 (2 up, 0 down); PMID 35387565
- SLC12A2 (solute carrier family 12 member 2): ExTRI2; PMID 34099715
- SLC2A4 (solute carrier family 2 member 4): ExTRI2; PMID 34738906
- SLC5A7 (solute carrier family 5 member 7): ExTRI2; PMID 35858918
- SLIT2 (slit guidance ligand 2): ExTRI2, SIGNOR (3 up, 0 down); PMID 27708339, 27225590
- SOD3 (superoxide dismutase 3): ExTRI2 (4 up, 1 down); PMID 28351182, 28584398
- SOX10 (SRY-box transcription factor 10): ExTRI2 (2 up, 0 down); PMID 32428246
- SOX2 (SRY-box transcription factor 2): ExTRI2; PMID 24051058
- SP7 (Sp7 transcription factor): ExTRI2; PMID 28784721
- SRGAP3 (SLIT-ROBO Rho GTPase activating protein 3): ExTRI2; PMID 27113584
- SRSF10 (serine and arginine rich splicing factor 10): ExTRI2; PMID 34616729
- STAT3 (signal transducer and activator of transcription 3): ExTRI2; PMID 35304174
- SYP (synaptophysin): ExTRI2; PMID 38008374
- TCL1A (TCL1 family AKT coactivator A): ExTRI2; PMID 21460836
- TET2 (tet methylcytosine dioxygenase 2): ExTRI2 (2 up, 1 down); PMID 27345836, 26275994, 23328087
- TIMP2 (TIMP metallopeptidase inhibitor 2): ExTRI2; PMID 33188856
- TIMP3 (TIMP metallopeptidase inhibitor 3): ExTRI2; PMID 33188856
- TNF (tumor necrosis factor): ExTRI2 (4 up, 1 down); PMID 31216336, 37993094, 31167971, 31022963
- TNFAIP3 (TNF alpha induced protein 3): ExTRI2; PMID 30849555
- TP53 (tumor protein p53): ExTRI2 (6 up, 1 down); PMID 24804542, 30362292, 37463352, 28194813
- TRIB2 (tribbles pseudokinase 2): ExTRI2; PMID 30324339
- TRPV4 (transient receptor potential cation channel subfamily V member 4): ExTRI2 (2 up, 0 down); PMID 37190609
- ZBP1 (Z-DNA binding protein 1): ExTRI2; PMID 35803419
- ZBTB16 (zinc finger and BTB domain containing 16): ExTRI2; PMID 35222097
- ZEB2 (zinc finger E-box binding homeobox 2): ExTRI2; PMID 29254230
- ZFP42 (ZFP42 zinc finger protein): ExTRI2; PMID 21460836
- ZNF382 (zinc finger protein 382): ExTRI2, SIGNOR (3 up, 0 down); PMID 27708339, 27225590
- ZNF667 (zinc finger protein 667): ExTRI2; PMID 31804468

Repressed targets (54):
- ABCB1 (ATP binding cassette subfamily B member 1): ExTRI2 (0 up, 3 down); PMID 30784212
- ABCG2 (ATP binding cassette subfamily G member 2 (JR blood group)): ExTRI2; PMID 28643947
- ADH5 (alcohol dehydrogenase 5 (class III), chi polypeptide): ExTRI2; PMID 30943847
- AKT1 (AKT serine/threonine kinase 1): ExTRI2; PMID 32114381, 27121319
- BACH1 (BTB domain and CNC homolog 1): ExTRI2; PMID 33878446
- BECN1 (beclin 1): ExTRI2; PMID 37371754
- BRCA1 (BRCA1 DNA repair associated): ExTRI2; PMID 27356740, 32020216
- CBX2 (chromobox 2): ExTRI2; PMID 21451524
- CCND1 (cyclin D1): ExTRI2; PMID 34926132
- CD40 (CD40 molecule): ExTRI2; PMID 31616436
- CD80 (CD80 molecule): ExTRI2; PMID 31616436
- CD86 (CD86 molecule): ExTRI2; PMID 31616436
- CDK6 (cyclin dependent kinase 6): ExTRI2; PMID 27349543
- CDKN1A (cyclin dependent kinase inhibitor 1A): ExTRI2 (0 up, 5 down); PMID 35456045, 29757674, 30622117, 32107419
- CDKN1C (cyclin dependent kinase inhibitor 1C): ExTRI2 (0 up, 3 down); PMID 30352048
- CDKN2A (cyclin dependent kinase inhibitor 2A): ExTRI2 (1 up, 1 down); PMID 37627511, 35353555, 30551127, 31551408
- CTNNB1 (catenin beta 1): ExTRI2 (0 up, 2 down); PMID 34926132, 30075814
- DACT2 (dishevelled binding antagonist of beta catenin 2): ExTRI2 (0 up, 2 down); PMID 30075814
- DCTN6 (dynactin subunit 6): ExTRI2; PMID 32107419
- ELF5 (E74 like ETS transcription factor 5): ExTRI2; PMID 21295276
- EZH2 (enhancer of zeste 2 polycomb repressive complex 2 subunit): ExTRI2 (0 up, 5 down); PMID 24804542, 28513825
- FASLG (Fas ligand): ExTRI2; PMID 31611558
- FLT3 (fms related receptor tyrosine kinase 3): ExTRI2; PMID 30975912
- GATA6 (GATA binding protein 6): ExTRI2 (0 up, 2 down); PMID 24051058, 35150568
- HAND1 (heart and neural crest derivatives expressed 1): ExTRI2; PMID 24051058
- IL13 (interleukin 13): ExTRI2; PMID 31089182
- IL1B (interleukin 1 beta): ExTRI2, NTNU Curated (0 up, 4 down); PMID 23328087
- IL23A (interleukin 23 subunit alpha): ExTRI2; PMID 32107419
- IL33 (interleukin 33): ExTRI2; PMID 31089182
- JMJD8 (jumonji domain containing 8): ExTRI2; PMID 28504700
- KLF4 (KLF transcription factor 4): ExTRI2 (4 up, 2 down); PMID 33995992, 32017451, 37306575
- KRAS (KRas proto-oncogene, GTPase): ExTRI2; PMID 35353555
- LEF1 (lymphoid enhancer binding factor 1): ExTRI2; PMID 24051058
- LIG1 (DNA ligase 1): ExTRI2 (1 up, 1 down); PMID 38044421
- MAGI2 (membrane associated guanylate kinase, WW and PDZ domain containing 2): ExTRI2; PMID 32730644
- MGMT (O-6-methylguanine-DNA methyltransferase): ExTRI2 (0 up, 3 down); PMID 28643947, 33917711
- MUC5AC (mucin 5AC, oligomeric mucus/gel-forming): ExTRI2; PMID 31089182
- MYC (MYC proto-oncogene, bHLH transcription factor): ExTRI2 (1 up, 3 down); PMID 36056448, 34926132, 24051058, 30975912, 37993905
- NODAL (nodal growth differentiation factor): ExTRI2; PMID 21295276
- OCLN (occludin): ExTRI2; PMID 22729434
- PITX2 (paired like homeodomain 2): ExTRI2; PMID 24051058
- POU5F1 (POU class 5 homeobox 1): ExTRI2 (1 up, 2 down); PMID 37995981, 23395962, 24051058, 38054553, 24948610, 38184707, 31427598, 28643947
- RWDD2B (RWD domain containing 2B): ExTRI2; PMID 32755071
- SFRP2 (secreted frizzled related protein 2): ExTRI2 (3 up, 3 down); PMID 31399111, 28851501, 30075814
- SNCA (synuclein alpha): ExTRI2 (0 up, 4 down); PMID 36503211
- SOD1 (superoxide dismutase 1): ExTRI2; PMID 37908721
- SOD2 (superoxide dismutase 2): ExTRI2; PMID 37908721
- TDG (thymine DNA glycosylase): ExTRI2; PMID 26130713
- TET3 (tet methylcytosine dioxygenase 3): ExTRI2; PMID 32397801
- TWSG1 (twisted gastrulation BMP signaling modulator 1): ExTRI2; PMID 29088821
- UCP1 (uncoupling protein 1): ExTRI2; PMID 32855402
- VIM (vimentin): ExTRI2 (2 up, 1 down); PMID 28150354, 30771438
- ZEB1 (zinc finger E-box binding homeobox 1): ExTRI2; PMID 30771438
- ZNF334 (zinc finger protein 334): ExTRI2; PMID 36966142

Targets with no sign in the literature, given a positive sign by the database's default rules (61):
- ACAN (aggrecan): ExTRI2; PMID 33134768
- AGER (advanced glycosylation end-product specific receptor): ExTRI2; PMID 36866277
- AJAP1 (adherens junctions associated protein 1): ExTRI2; PMID 32528872
- ASCL1 (achaete-scute family bHLH transcription factor 1): ExTRI2; PMID 28181538
- AVP (arginine vasopressin): ExTRI2; PMID 28842817
- CD274 (CD274 molecule): ExTRI2; PMID 33089970, 33171124, 36980795
- CDK1 (cyclin dependent kinase 1): ExTRI2; PMID 37995981
- CDKN1B (cyclin dependent kinase inhibitor 1B): ExTRI2; PMID 33926470
- COL2A1 (collagen type II alpha 1 chain): ExTRI2; PMID 33134768
- CRH (corticotropin releasing hormone): ExTRI2; PMID 28842817
- CXCR4 (C-X-C motif chemokine receptor 4): ExTRI2; PMID 30105642
- DAXX (death domain associated protein): ExTRI2; PMID 35222097
- DCHS1 (dachsous cadherin-related 1): ExTRI2; PMID 30814272
- DKK1 (dickkopf Wnt signaling pathway inhibitor 1): ExTRI2; PMID 31611558
- DLL3 (delta like canonical Notch ligand 3): ExTRI2; PMID 34731622
- DUOX2 (dual oxidase 2): ExTRI2; PMID 29715584
- DUSP10 (dual specificity phosphatase 10): ExTRI2; PMID 37781816
- EPHA7 (EPH receptor A7): ExTRI2; PMID 35681118
- ESR1 (estrogen receptor 1): ExTRI2; PMID 26744532
- FBLN5 (fibulin 5): ExTRI2; PMID 37371754
- FGF21 (fibroblast growth factor 21): ExTRI2; PMID 32198422
- FLI1 (Fli-1 proto-oncogene, ETS transcription factor): ExTRI2; PMID 30537986
- GADD45A (growth arrest and DNA damage inducible alpha): ExTRI2; PMID 26546041
- GFRA1 (GDNF family receptor alpha 1): ExTRI2; PMID 33175846
- GNRH1 (gonadotropin releasing hormone 1): ExTRI2; PMID 31361780
- GRHL2 (grainyhead like transcription factor 2): ExTRI2; PMID 26989192
- GRIA1 (glutamate ionotropic receptor AMPA type subunit 1): ExTRI2; PMID 34778243
- HMGA2 (high mobility group AT-hook 2): ExTRI2; PMID 33970549
- HNF1A (HNF1 homeobox A): ExTRI2; PMID 31410472
- HNF4A (hepatocyte nuclear factor 4 alpha): ExTRI2; PMID 32385352
- IFNA1 (interferon alpha 1): ExTRI2; PMID 31089182
- IGF2BP1 (insulin like growth factor 2 mRNA binding protein 1): ExTRI2; PMID 24915579
- IRF1 (interferon regulatory factor 1): ExTRI2; PMID 33171124
- IRF8 (interferon regulatory factor 8): ExTRI2; PMID 35388006
- KEAP1 (kelch like ECH associated protein 1): ExTRI2; PMID 24525405, 24997453
- LATS1 (large tumor suppressor kinase 1): ExTRI2; PMID 36413827
- LIAS (lipoic acid synthetase): ExTRI2; PMID 37620966
- MAP7D1 (MAP7 domain containing 1): ExTRI2; PMID 33716151
- MEIS1 (Meis homeobox 1): ExTRI2; PMID 23818607
- MYOG (myogenin): ExTRI2; PMID 31145867
- NOS2 (nitric oxide synthase 2): ExTRI2; PMID 28560003
- OXTR (oxytocin receptor): ExTRI2; PMID 30518695
- P2RX7 (purinergic receptor P2X 7): ExTRI2; PMID 29858571
- PBX3 (PBX homeobox 3): ExTRI2; PMID 23818607
- POMC (proopiomelanocortin): ExTRI2; PMID 37036864
- PRM1 (protamine 1): ExTRI2; PMID 1537824
- RASSF1 (Ras association domain family member 1): ExTRI2; PMID 30551127
- RELN (reelin): ExTRI2; PMID 25476119
- RNF217 (ring finger protein 217): ExTRI2; PMID 33895792
- RSPO3 (R-spondin 3): ExTRI2; PMID 37932819
- SERPINE1 (serpin family E member 1): ExTRI2; PMID 36183130
- SGK1 (serum/glucocorticoid regulated kinase 1): ExTRI2; PMID 26646795
- SLC31A1 (solute carrier family 31 member 1): ExTRI2; PMID 37620966
- SOCS1 (suppressor of cytokine signaling 1): ExTRI2; PMID 28661477, 30551127
- SRD5A1 (steroid 5 alpha-reductase 1): ExTRI2; PMID 37646011
- TCF7L1 (transcription factor 7 like 1): ExTRI2; PMID 37021585
- TCF7L2 (transcription factor 7 like 2): ExTRI2; PMID 38128225
- TFPI2 (tissue factor pathway inhibitor 2): ExTRI2; PMID 30651599
- TH (tyrosine hydroxylase): ExTRI2; PMID 36041430
- USP28 (ubiquitin specific peptidase 28): ExTRI2; PMID 30635654
- YAP1 (Yes1 associated transcriptional regulator): ExTRI2; PMID 31685987
